Relations of Homo sapiens ITPR1 in PathBank, through Pathway Commons
These relations were computed from reaction records, so a cited paper may support only one of the underlying steps.

ITPR1 catalyses a step that follows the step catalysed by SLC8A1.